Caption: A possible antiviral mechanism of DTS in an infected cell. The mitogen-activated protein kinase/extracellular signal-regulated kinase (MAPK ERK1/ERK2 pathway) is a signaling pathway that is responsible for the transduction of protein components (chemical signals, transcription factors), MAP kinase kinase (MAP2K), and a final kinase, MAP kinase (MAPK), leading to the functioning and regulation of multiple cellular processes like cell proliferation, cell growth, and cell survival. A dysregulation of this pathway or any of its components typically has pathological consequences [,]. It has been proposed that some pathological conditions are characterized by increased phosphorylation of kinases [], possibly resulting in over-proliferation of cells. Dibenzyl trisulfide (DTS) is shown to inhibit the MAPK ERK1/ERK2 pathway in cancer- and (possibly) virally infected cells via dephosphorylation of ERK1/2, ultimately resulting in apoptosis of the cell []. MAP—mitogen-activated protein; K—kinase; Raf—rapidly accelerated fibrosarcoma; MEK—mitogen-activated protein kinase.
Paper: Antiviral Activity of Jamaican Medicinal Plants and Isolated Bioactive Compounds. Henry Lowe, et al. Molecules. 2021 Feb;26(3):607. PMC7865499, Figure 6
Pathway figure: Possible antiviral mechanism of DTS in an infected cell
